Nxnl2 (MGI:MGI:1922374)
GO-CAM causal activity model. Organism: Mus musculus.

Annotated activities:
- Nxnl2 acts causally upstream of or within visual perception [PMID 22343139]
- Nxnl2 acts causally upstream of or within sensory perception of smell [PMID 22343139]